Folate biosynthesis in Xylella fastidiosa
Subsystem of Oliveira2022 - GSM Model of the Xylella fastidiosa’s_iMS508 (BioModels MODEL2205020002), a genome-scale metabolic model of Xylella fastidiosa. It holds 27 reactions and 15 genes.

1. 7,8-Dihydroneopterin3'-triphosphate+H2O<=>6-Carboxy-5,6,7,8-tetrahydropterin+Acetaldehyde+Triphosphate, EC 4.1.2.50
   H2O + 7,8-Dihydroneopterin 3\'-triphosphate <=> 6-Carboxy-5,6,7,8-tetrahydropterin + Acetaldehyde + Triphosphate  (cytoplasmic)
   Genes: B9J09_RS00855

2. 6-Carboxy-5,6,7,8-tetrahydropterin<=>7-Carboxy-7-carbaguanine+Ammonia, EC 4.3.99.3
   6-Carboxy-5,6,7,8-tetrahydropterin <=> Ammonia + 7-Carboxy-7-carbaguanine  (cytoplasmic)
   Genes: queE [B9J09_RS05210]

3. 7-Carboxy-7-carbaguanine+Ammonia+ATP<=>7-Cyano-7-carbaguanine+ADP+Orthophosphate+H2O, EC 6.3.4.20
   Ammonia + ATP + 7-Carboxy-7-carbaguanine <=> 7-Cyano-7-carbaguanine + ADP + Orthophosphate + H2O  (cytoplasmic)
   Genes: queC [B9J09_RS05665]

4. 7-Aminomethyl-7-carbaguanine+2NADP+<=>7-Cyano-7-carbaguanine+2NADPH+2H+, EC 1.7.1.13
   2 NADP+ + 7-Aminomethyl-7-carbaguanine <=> 7-Cyano-7-carbaguanine + 2 NADPH + 2 H+  (cytoplasmic)
   Genes: queF [B9J09_RS03140]

5. GTP+3H2O=>Formate+2,5-Diamino-6-(5-phospho-D-ribosylamino)pyrimidin-4(3H)-one+Diphosphate, EC 3.5.4.25
   GTP + 3 H2O => 2,5-Diamino-6-(5-phospho-D-ribosylamino)pyrimidin-4(3H)-one + Diphosphate + Formate  (cytoplasmic)
   Genes: B9J09_RS04735 or B9J09_RS09825

6. 7,8-Dihydroneopterin3'-triphosphate+3H2O=>7,8-Dihydroneopterin+3Orthophosphate, EC 3.1.3.1
   3 H2O + 7,8-Dihydroneopterin 3\'-triphosphate => 3 Orthophosphate + 7,8-Dihydroneopterin  (cytoplasmic)

7. 7,8-Dihydroneopterin<=>7,8-Dihydromonapterin, EC 5.1.99.8
   7,8-Dihydroneopterin <=> 7,8-Dihydromonapterin  (cytoplasmic)
   Genes: B9J09_RS01905

8. 7,8-Dihydroneopterin=>Glycolaldehyde+6-(Hydroxymethyl)-7,8-dihydropterin, EC 4.1.2.25
   7,8-Dihydroneopterin => Glycolaldehyde + 6-(Hydroxymethyl)-7,8-dihydropterin  (cytoplasmic)
   Genes: B9J09_RS01905

9. ATP+6-(Hydroxymethyl)-7,8-dihydropterin=>AMP+6-Hydroxymethyl-7,8-dihydropterindiphosphate, EC 2.7.6.3
   ATP + 6-(Hydroxymethyl)-7,8-dihydropterin => AMP + 6-Hydroxymethyl-7,8-dihydropterin diphosphate  (cytoplasmic)
   Genes: B9J09_RS01005

10. 6-Hydroxymethyl-7,8-dihydropterindiphosphate+4-Aminobenzoate=>Diphosphate+Dihydropteroate, EC 2.5.1.15
   4-Aminobenzoate + 6-Hydroxymethyl-7,8-dihydropterin diphosphate => Diphosphate + Dihydropteroate  (cytoplasmic)
   Genes: B9J09_RS00380

11. ATP+Dihydropteroate+L-Glutamate=>ADP+Orthophosphate+Dihydrofolate, EC 6.3.2.12, 6.3.2.17
   Dihydropteroate + ATP + L-Glutamate => ADP + Orthophosphate + Dihydrofolate  (cytoplasmic)
   Genes: B9J09_RS04940

12. Dihydrofolate+NADP+<=>Folate+NADPH+H+, EC 1.5.1.3
   NADP+ + Dihydrofolate <=> Folate + NADPH + H+  (cytoplasmic)
   Genes: B9J09_RS03350

13. Dihydrofolate+NAD+<=>Folate+NADH+H+, EC 1.5.1.3
   Dihydrofolate + NAD+ <=> Folate + NADH + H+  (cytoplasmic)
   Genes: B9J09_RS03350

14. Folate+2NADPH+2H+=>Tetrahydrofolate+2NADP+, EC 1.5.1.3
   Folate + 2 NADPH + 2 H+ => 2 NADP+ + Tetrahydrofolate  (cytoplasmic)
   Genes: B9J09_RS03350

15. Tetrahydrofolate+NADP+<=>Dihydrofolate+NADPH+H+, EC 1.5.1.3
   NADP+ + Tetrahydrofolate <=> NADPH + Dihydrofolate + H+  (cytoplasmic)
   Genes: B9J09_RS03350

16. Tetrahydrofolate+NAD+<=>Dihydrofolate+NADH+H+, EC 1.5.1.3
   Tetrahydrofolate + NAD+ <=> Dihydrofolate + NADH + H+  (cytoplasmic)
   Genes: B9J09_RS03350

17. ATP+Tetrahydrofolate+L-Glutamate=>ADP+Orthophosphate+THF-L-glutamate, EC 6.3.2.17
   Tetrahydrofolate + ATP + L-Glutamate => ADP + Orthophosphate + THF-L-glutamate  (cytoplasmic)
   Genes: B9J09_RS04940

18. Folate+2NADH+2H+=>Tetrahydrofolate+2NAD+, EC 1.5.1.3
   Folate + 2 NADH + 2 H+ => Tetrahydrofolate + 2 NAD+  (cytoplasmic)
   Genes: B9J09_RS03350

19. 6-(Hydroxymethyl)-7,8-dihydropterin+4-Aminobenzoate=>Dihydropteroate+H2O, EC 2.5.1.15
   4-Aminobenzoate + 6-(Hydroxymethyl)-7,8-dihydropterin => Dihydropteroate + H2O  (cytoplasmic)
   Genes: B9J09_RS00380

20. GTP+H2O=>Formamidopyrimidinenucleosidetriphosphate, EC 3.5.4.16
   GTP + H2O => Formamidopyrimidine nucleoside triphosphate  (cytoplasmic)
   Genes: B9J09_RS04405 or folE [B9J09_RS04770]

21. Formamidopyrimidinenucleosidetriphosphate+H2O=>2,5-Diaminopyrimidinenucleosidetriphosphate+Formate, EC 3.5.4.16
   Formamidopyrimidine nucleoside triphosphate + H2O => 2,5-Diaminopyrimidine nucleoside triphosphate + Formate  (cytoplasmic)
   Genes: B9J09_RS04405 or folE [B9J09_RS04770]

22. 2,5-Diaminopyrimidinenucleosidetriphosphate=>2,5-Diamino-6-(5'-triphosphoryl-3',4'-trihydroxy-2'-oxopentyl)-amino-4-oxopyrimidine, EC 3.5.4.16
   2,5-Diaminopyrimidine nucleoside triphosphate => 2,5-Diamino-6-(5\'-triphosphoryl-3\',4\'-trihydroxy-2\'-oxopentyl)-amino-4-oxopyrimidine  (cytoplasmic)
   Genes: B9J09_RS04405 or folE [B9J09_RS04770]

23. 7,8-Dihydroneopterin3'-triphosphate+H2O<=>2,5-Diamino-6-(5'-triphosphoryl-3',4'-trihydroxy-2'-oxopentyl)-amino-4-oxopyrimidine, EC 3.5.4.16
   H2O + 7,8-Dihydroneopterin 3\'-triphosphate <=> 2,5-Diamino-6-(5\'-triphosphoryl-3\',4\'-trihydroxy-2\'-oxopentyl)-amino-4-oxopyrimidine  (cytoplasmic)
   Genes: B9J09_RS04405 or folE [B9J09_RS04770]

24. Tetrahydrobiopterin+NADP+<=>7,8-Dihydrobiopterin+NADPH+H+, EC 1.5.1.3
   NADP+ + Tetrahydrobiopterin <=> 7,8-Dihydrobiopterin + NADPH + H+  (cytoplasmic)
   Genes: B9J09_RS03350

25. 4a-Hydroxytetrahydrobiopterin=>Dihydrobiopterin+H2O, EC 4.2.1.96
   4a-Hydroxytetrahydrobiopterin => Dihydrobiopterin + H2O  (cytoplasmic)
   Genes: B9J09_RS11120

26. Chorismate+L-Glutamine=>4-Amino-4-deoxychorismate+L-Glutamate, EC 2.6.1.85
   L-Glutamine + Chorismate => 4-Amino-4-deoxychorismate + L-Glutamate  (cytoplasmic)
   Genes: B9J09_RS02635

27. 4-Amino-4-deoxychorismate=>4-Aminobenzoate+Pyruvate, EC 4.1.3.38
   4-Amino-4-deoxychorismate => 4-Aminobenzoate + Pyruvate  (cytoplasmic)